Organism: Homo sapiens
Source: GPCRdb, subfamily

Members (5):
1. NPY1R, NPY2R, NPY4R, NPY5R, NPY6R

Category: Neuropeptide Y receptors